Relations of Homo sapiens UCA1 in Comparative Toxicogenomics Database, through Pathway Commons
Pathway Commons computed the links between genes from records about chemicals. Many just mean that two genes share a chemical or a treatment in the cited papers.

UCA1 changes the state of CASP3 [PMID 36515797]; IL1B [PMID 36515797]; IL6 [PMID 36515797]; TNF [PMID 36515797].
UCA1 controls expression of BAG3 [PMID 29248574]; BAX [PMID 36515797]; BCL2 [PMID 36515797]; BCL6 [PMID 29248574]; CDKN1A [PMID 29248574]; DDIT3 [PMID 29248574]; JUN [PMID 29248574]; MAP1LC3B [PMID 29248574]; MIR184 [PMID 29248574]; MIR671 [PMID 36515797]; MTOR [PMID 29248574]; OSGIN1 [PMID 29248574]; SKP2 [PMID 29248574]; SQSTM1 [PMID 29248574]; TNFRSF10D [PMID 29248574].
UCA1 is affected by 17beta-estradiol [PMID 31614463]; Arsenic [PMID 29248574, 32525701]; Lactic Acid [PMID 30851411]; N,N-diethyl-m-toluamide [PMID 28991164]; N-methyl-4-phenylpyridinium [PMID 36515797]; Silver [PMID 26014281]; aflatoxin B1 [PMID 21641981]; aldehyde [PMID 25014914]; all-trans-retinoic acid [PMID 21934132, 23830798]; aristolochic acid A [PMID 33212167]; azaspiracid [PMID 28939011]; benzene [PMID 34612549]; benzo[a]pyrene [PMID 21871943]; butanal [PMID 26079696]; cadmium dichloride [PMID 26314618]; calcitriol [PMID 26485663]; cyclosporin A [PMID 27989131]; fipronil [PMID 28991164]; hydroquinone [PMID 34612549]; iron molecular entity [PMID 28483490]; methylisothiazolinone [PMID 31629900]; paracetamol [PMID 22230336]; pentanal [PMID 26079696]; progesterone [PMID 21540246]; propanal [PMID 26079696].
UCA1 is affected by sodium arsenite [PMID 25879800, 29301061, 34032870]; sodium dodecyl sulfate [PMID 31734321]; temozolomide [PMID 31758290]; valproic acid [PMID 29154799].